EC 4.2.1.12: phosphogluconate dehydratase (BRENDA)
Reaction: 6-phospho-D-gluconate = 2-dehydro-3-deoxy-6-phospho-D-gluconate + H2O
Class: Lyases > Carbon-oxygen lyases > Hydro-lyases
Synonyms: 6-phosphogluconate dehydratase, 6-phosphogluconic dehydrase, gluconate-6-phosphate dehydratase, gluconate 6-phosphate dehydratase, 6-phosphogluconate dehydrase, dehydratase, phosphogluconate, 6PGDT, 6-PG dehydrase, PGDH, EDD, Edd protein, 6-phospho-D-gluconate dehydratase
BRENDA pathways: Entner Doudoroff pathway
KEGG pathways: Microbial metabolism in diverse environments; Pentose phosphate pathway
MetaCyc pathways: Entner-Doudoroff shunt

Protein:
- Bradyrhizobium japonicum, Bradyrhizobium japonicum CC409, Bradyrhizobium lupini, Bradyrhizobium lupini RL3001, Mesorhizobium loti, Rhizobium leguminosarum, Rhizobium phaseoli, Sinorhizobium meliloti, Methylobacillus glycogenes, Methylobacillus sp., Methylobacillus sp. VSB-792, Methylophilus methanolovorus, Protaminobacter candidus, Pseudomonas aeruginosa, Zymomonas mobilis, Pseudomonas fluorescens, Pelomonas saccharophila, Pseudomonas mildenbergii, Pseudomonas putida, Escherichia coli, Xanthomonas oryzae pv. oryzae, Xanthomonas oryzae pv. oryzae KACC10859, Legionella pneumophila, Legionella pneumophila AM511, Vibrio cholerae serotype O1, Saccharomyces cerevisiae [Chakrabarti 1987, Trotsenko 1986, Cuskey 1985, Scopes 1984, Rodriguez 1996, Lynch 1975, Wood 1971, Rockabrand 1995, Gardner 1991, Kim 2010, Harada 2010, Patra 2012, Benisch 2014, Roy 2016]
- 6-phosphogluconate dehydratase activity is reduced during iron starvation in suf mutant; Escherichia coli [Outten 2004]
- A3.12; Pseudomonas fluorescens, Pseudomonas fluorescens A3.12 [Meloche 1964]
- Cassia sophhera; Rhizobium sp. BICC609 [Chakrabarti 1987]
- Clitoria ternatea; Rhizobium sp. BICC614 [Chakrabarti 1987]
- Sesbania bispinosa; Rhizobium sp. BICC610 [Chakrabarti 1987]
- Tephrosia purpurea; Rhizobium sp. BICC613 [Chakrabarti 1987]
- Vigna radiata var. Mungo; Rhizobium sp. U8 [Chakrabarti 1987]
- cowpea rhizobia; Rhizobium sp. [Stowers 1984]
- strain ATCC 12633; Pseudomonas putida [O'Connell 1982]
- strain BICC606 (Arachis hypogaea), strain BICC607 (Dolichos lablab); Tephrosia purpurea; Clitoria ternatea; Cassia sophhera; strain Ca181 (Cicer arietinum), strain BICC611 (Desmodium gangeticum); Vigna radiata var. Mungo; Sesbania bispinosa; Rhizobium sp. [Chakrabarti 1987]
- strain PW2, strain Lhet2, strain KLB, strain OP, strain QBP; Acidiphilium cryptum [Shuttleworth 1985]
- strain Y1, strain Y2, strain Y6, strain S91, strain S85, strain M132; Nitrospirillum amazonense [Martinez-Drets 1985]
- wild type strain constitutively synthesizes this enzyme, mutant strain inducibly forms the enzyme; Escherichia coli [Kornberg 1973]
- edd (Q1PAG1) (rhizobacterium, wild-type and mutants of the edd gene encoding 6-phosphogluconate dehydratase); Pseudomonas chlororaphis, Pseudomonas chlororaphis O6 [Kim 2007]

Reaction and mechanism:
- 6-phospho-D-gluconate = 2-dehydro-3-deoxy-6-phospho-D-gluconate + H2O (mechanism: 6-phosphogluconate is dehydrated to form enol-2-keto-3-deoxy-6-phosphogluconate, which is spontaneously ketonized); Pseudomonas fluorescens [Meloche 1964]

Natural substrates and products:
- multicopy plasmid suppression of stationary phase chaperone toxicity in E. coli by phosphogluconate dehydratase and the N-terminus of DnaK; Escherichia coli [Rockabrand 1995]
- 6-phospho-D-gluconate -> 2-dehydro-3-deoxy-6-phospho-D-gluconate + H2O; Vibrio cholerae serotype O1, Saccharomyces cerevisiae [Patra 2012, Benisch 2014]
- 6-phospho-D-gluconate -> 6-phospho-2-dehydro-3-deoxy-D-gluconate + H2O (Entner-Doudoroff pathway); Pseudomonas chlororaphis, Pseudomonas chlororaphis O6 [Kim 2007]
- 6-phospho-D-gluconate -> ?; Pseudomonas putida, Pelomonas saccharophila, Pseudomonas mildenbergii [Wood 1971]
- 6-phospho-D-gluconate -> ? (enzyme of the Entner-Doudoroff pathway); Sinorhizobium meliloti, Bradyrhizobium japonicum, Rhizobium sp., Rhizobium leguminosarum, Rhizobium phaseoli, Mesorhizobium loti, Bradyrhizobium lupini, Rhizobium leguminosarum SU391, Rhizobium sp. BICC610, Rhizobium sp. BICC613, Rhizobium phaseoli CC365, Rhizobium sp. BICC609, Bradyrhizobium lupini RL3001, Sinorhizobium meliloti SU216, Rhizobium sp. BICC614, Rhizobium sp. U8, Bradyrhizobium japonicum CC409, Rhizobium leguminosarum CC224, Mesorhizobium loti NZP2213 [Chakrabarti 1987]
- 6-phospho-D-gluconate -> ? (key enzyme in the Entner-Doudoroff pathway); Zymomonas mobilis [Rodriguez 1996]
- 6-phospho-D-gluconate -> ? (key enzyme of the pentose phosphate pathway and the Entner-Doudoroff pathway); Acidiphilium cryptum [Shuttleworth 1985]
- 6-phospho-D-gluconate -> ? (the enzyme is significantly induced at all stages of growth assayed); Pseudomonas fluorescens [Lynch 1975]

Substrates and products:
- 6-phospho-D-gluconate -> 6-phospho-2-dehydro-3-deoxy-D-gluconate + H2O; Acidiphilium cryptum, Sinorhizobium meliloti, Bradyrhizobium japonicum, Rhizobium sp., Rhizobium leguminosarum, Rhizobium phaseoli, Mesorhizobium loti, Bradyrhizobium lupini, Rhizobium leguminosarum SU391, Rhizobium sp. BICC610, Rhizobium sp. BICC613, Rhizobium phaseoli CC365, Rhizobium sp. BICC609, Bradyrhizobium lupini RL3001, Sinorhizobium meliloti SU216, Rhizobium sp. BICC614, Rhizobium sp. U8, Bradyrhizobium japonicum CC409, Rhizobium leguminosarum CC224, Mesorhizobium loti NZP2213, Methylobacillus glycogenes, Methylobacillus sp., Protaminobacter candidus, Methylophilus methanolovorus, Methylobacillus sp. VSB-792, Nitrospirillum amazonense, Pseudomonas aeruginosa, Zymomonas mobilis, Pseudomonas putida, Pseudomonas fluorescens, Escherichia coli, Pelomonas saccharophila, Pseudomonas mildenbergii, Pseudomonas fluorescens A3.12, Xanthomonas oryzae pv. oryzae, Xanthomonas oryzae pv. oryzae KACC10859, Legionella pneumophila, Legionella pneumophila AM511 [Shuttleworth 1985, Chakrabarti 1987, Trotsenko 1986, Martinez-Drets 1985, Cuskey 1985, Stowers 1984, Scopes 1984, O'Connell 1982, Rodriguez 1996, Lynch 1975, Kornberg 1973, Wood 1971, Meloche 1964, Rockabrand 1995, Gardner 1991, Kim 2010, Harada 2010]
- 6-phospho-D-gluconate -> 6-phospho-2-dehydro-3-deoxy-D-gluconate + H2O (mutants deficient of 6-phosphogluconate dehydratase grow on succinate but not on glucose, role of 6-phosphogluconate dehydratase in metabolism during root colonisation and induction of systemic resistance); Pseudomonas chlororaphis, Pseudomonas chlororaphis O6 [Kim 2007]
- 6-phospho-D-gluconate => 6-phospho-2-dehydro-3-deoxy-D-gluconate + H2O; Pseudomonas putida [Wood 1971]

Cofactors:
- [4Fe-4S]-center; Saccharomyces cerevisiae [Benisch 2014]

Metals and ions:
- Fe2+ (completely inactive in absence of divalent metal ion, Fe2+ is most effective); Pseudomonas putida [Wood 1971]
- Iron (Fe-S protein. 6-Phosphogluconate dehydratase activity is reduced during iron starvation in suf mutant. The de novo synthesis of the 4Fe-4S cluster in phosphogluconate dehydratase is impaired in the sufABCDSE mutant strain under iron starvation conditions); Escherichia coli [Outten 2004]
- Iron (active site includes an Fe4S4 cluster); Zymomonas mobilis [Rodriguez 1996]
- Iron (contains 4 Fe per 63000 Da subunit); Zymomonas mobilis [Rodriguez 1996]
- Iron (enzyme contains 3.0 iron atoms per 63000 Da subunit); Zymomonas mobilis [Scopes 1984]
- Iron (enzyme contains iron-sulfur clusters); Escherichia coli [Gardner 1991]
- Mg2+ (completely inactive in absence of divalent metal ion, 45% of the activation by Fe2+); Pseudomonas putida [Wood 1971]
- Mn2+ (completely inactive in absence of divalent metal ion, 70% of the activation by Fe2+); Pseudomonas putida [Wood 1971]
- Mn2+ (the enzyme contains one Mn2+ per subunit, which is essential for activity, may be involved in binding of the substrate); Zymomonas mobilis [Rodriguez 1996]

Activators (+):
- transcription of the edd gene is higher in media containing glucose than with organic acids; Pseudomonas chlororaphis [Kim 2007]

Inhibitors (-):
- transcription of the edd gene and bacterial growth is lower if succinate is the sole carbon source, the edd mutant of Pseudomonas chlororaphis O6 fails to grow on glucose media; Pseudomonas chlororaphis [Kim 2007]
- EDTA; Pseudomonas putida [O'Connell 1982]
- glycerophosphates (most strongly inhibited by the D-alpha-isomer which structurally corresponds to half of the substrate molecule); Zymomonas mobilis [Scopes 1984]
- H2O2 (the enzyme is much less sensitive to O2 or H2O2 than to O2-); Escherichia coli [Gardner 1991]
- O2 (the enzyme is much less sensitive to O2 or H2O2 than to O2-); Escherichia coli [Gardner 1991]
- O2-; Zymomonas mobilis [Rodriguez 1996]
- O2- (the O2--sensitive target site is proposed to be an iron-sulfur cluster which is readily destroyed by oxidation); Escherichia coli [Gardner 1991]

KM:
- 0.04 mM for 6-phosphogluconate; Zymomonas mobilis [Scopes 1984]
- 0.6 mM for 6-phosphogluconate; Pseudomonas putida [Wood 1971]

Specific activity:
- coupled reaction of EC 4.2.1.12 plus EC 4.1.2.14; Pseudomonas fluorescens [Lynch 1975, Meloche 1964]
- effects of different carbon sources on expression and growth studied in wild-type bacteria and in mutans deficient of 6-phosphogluconate dehydratase, late-stage root colonisation affected, 6-phosphogluconate dehydratase involved in maintainance of Pseudomonas populations in the rhizospere; Pseudomonas chlororaphis [Kim 2007]

Function:
- malfunction (deletion of the edd gene results in an increased ability of the mutant to produce biofilm); Vibrio cholerae serotype O1 [Patra 2012]
- malfunction (inactivation of 6-phosphogluconate dehydratase gene does increase intracellular D-glucose 6-phosphate and xanthan production); Xanthomonas oryzae pv. oryzae [Kim 2010]
- physiological function (gene products Edd, Eda, GntU and GntK are involved in gluconate utilization by Vibrio cholerae. The gluconate utilization system has two operon structures Edd-GntK and GntU-Eda under negative control by the GntR); Vibrio cholerae serotype O1 [Roy 2016]
- physiological function (part of pentose phosphate pathway); Moniliella megachiliensis [Sawada 2009]

Expression:
- higher expression of Edd in a repressor gntR-negative background; Vibrio cholerae serotype O1 [Roy 2016]

Source tissue:
- root (rhizophere of Nicotiana tabacum Xanthi hosts the rhizobacterium Pseudomonas chlororaphis O6, effects of 6-phosphogluconate dehydratase on root colonisation and induction of systemic resistance by Pseudomonas chlororaphis 06 analyzed); Pseudomonas chlororaphis [Kim 2007]

Subunits:
- x * 66000, SDS-PAGE; Escherichia coli [Rockabrand 1995]
- dimer (2 * 63000, SDS-PAGE); Zymomonas mobilis [Scopes 1984]

Molecular weight:
- 130000 Da; Zymomonas mobilis [Scopes 1984]
- 63000 Da (2 * 63000, SDS-PAGE); Zymomonas mobilis [Scopes 1984]
- 66000 Da (x * 66000, SDS-PAGE); Escherichia coli [Rockabrand 1995]

pH optimum:
- 6.7-8; Pseudomonas putida [Wood 1971]

Temperature optimum:
- 50 °C (coupled reaction of EC 4.2.1.12 plus EC 4.1.2.14); Pseudomonas fluorescens [Lynch 1975]

Stability:
- alpha-glycerophosphate stabilizes; Zymomonas mobilis [Rodriguez 1996]
- Mn2+ stabilizes; Zymomonas mobilis [Rodriguez 1996]

Oxidation stability:
- F- stabilizes and blocks the efect of oxidants; Escherichia coli [Gardner 1991]
- rapid inactivation under oxidizing conditions; Zymomonas mobilis [Scopes 1984]

Cloning:
- expressed in Escherichia coli, mutagenesis of the edd gene of Pseudomonas chlororaphis O6 encoding 6-phosphogluconate dehydratase, influence of different carbon sources on its expression and on bacterial growth analyzed; Pseudomonas chlororaphis [Kim 2007]
- expression in Pseudomonmas aeruginosa and Pseudomonas putida; Pseudomonas aeruginosa [Cuskey 1985]

Purification:
- one-step procedure; Zymomonas mobilis [Scopes 1984]

Application:
- synthesis (synthesis of 6-phospho-2-dehydro-3-deoxy-D-gluconate); Pseudomonas putida [O'Connell 1982]

Names used:
- 6-phospho-D-gluconate dehydratase; Saccharomyces cerevisiae [Benisch 2014]
- 6-phosphogluconate dehydratase; Pseudomonas chlororaphis, Xanthomonas oryzae pv. oryzae, Vibrio cholerae serotype O1, Saccharomyces cerevisiae [Kim 2007, Kim 2010, Patra 2012, Benisch 2014]
- EDD; Xanthomonas oryzae pv. oryzae, Vibrio cholerae serotype O1 [Kim 2010, Patra 2012]
- Edd protein; Legionella pneumophila [Harada 2010]
- PGDH; Saccharomyces cerevisiae [Benisch 2014]

References:
[Shuttleworth 1985] Shuttleworth, K.L.; Unz, R.F.; Wichlacz, P.L. Glucose catabolism in strains of acidophilic, heterotrophic bacteria (1985), Appl. Environ. Microbiol., 50, 573-579.
[Chakrabarti 1987] Chakrabarti, S.K.; Mishra, A.K.; Chakrabartty, P.K. Metabolism of glucose and gluconate in fast- and slow-growing rhizobia (1987), Phytochemistry, 26, 85-87.
[Trotsenko 1986] Trotsenko, Y.A.; Doronina, N.V.; Govorukhina, N.I. Metabolism of non-motile obligatory methylotrophic bacteria (1986), FEMS Microbiol. Lett., 33, 293-297.
[Martinez-Drets 1985] Martinez-Drets, G.; Fabiano, E.; Cardona, A. Carbohydrate catabolism in Azospirillum amazonense (1985), Appl. Environ. Microbiol., 50, 183-185.
[Cuskey 1985] Cuskey, S.M.; Wolff, J.A.; Phibbs, P.V.; Olsen, R.H. Cloning of genes specifying carbohydrate catabolism in Pseudomonas aeruginosa and Pseudomonas putida (1985), J. Bacteriol., 162, 865-871.
[Stowers 1984] Stowers, M.D.; Elkan, G.H. Gluconate catabolism in cowpea rhizobia: evidence for a ketogluconate pathway (1984), Arch. Microbiol., 137, 3-9.
[Scopes 1984] Scopes, R.K.; Griffiths-Smith, K. Use of differential dye-ligand chromatography with affinity elution for enzyme purification: 6-phosphogluconate dehydratase from Zymomonas mobilis (1984), Anal. Biochem., 136, 530-534.
[O'Connell 1982] O'Connell, E.L.O.; Meloche, H.P. Enzymic synthesis of 2-keto-3-deoxygluconate 6-phosphate using 6-phosphogluconate dehydratase (1982), Methods Enzymol., 89, 98-101.
[Rodriguez 1996] Rodriguez, M.; Wedd, A.G.; Scopes, R.K. 6-Phosphogluconate dehydratase from Zymomonas mobilis: an iron-sulfur-manganese enzyme (1996), Biochem. Mol. Biol. Int., 39, 783-789.
[Lynch 1975] Lynch, W.H.; MacLeod, J.; Franklin, M. Effect of temperature on the activity and synthesis of glucose-catabolizing enzymes in Pseudomonas fluorescens (1975), Can. J. Microbiol., 21, 1560-1572.
[Kornberg 1973] Kornberg, H.L.; Soutar, A.K. Utilization of gluconate by Escherichia coli. Induction of gluconate kinase and 6-phosphogluconate dehydratase activities (1973), Biochem. J., 134, 489-498.
[Wood 1971] Wood, W.A. 6-Phosphoglucponic and related dehydrases (1971), The Enzymes, 3rd Ed. (Boyer, P. D. , ed. ), 5, 573-586.
[Meloche 1964] Meloche, H.P.; Wood, W.A. The mechanism of 6-phosphogluconic dehydrase (1964), J. Biol. Chem., 239, 3505-3510.
[Rockabrand 1995] Rockabrand, D.; Blum, P. Multicopy plasmid suppression of stationary phase chaperone toxicity in Escherichia coli by phosphogluconate dehydratase and the N-terminus of DnaK (1995), Mol. Gen. Genet., 249, 498-506.
[Gardner 1991] Gardner, P.R.; Fridovich, I. Superoxide sensitivity of the Escherichia coli 6-phosphogluconate dehydratase (1991), J. Biol. Chem., 266, 1478-1483.
[Outten 2004] Outten, F.W.; Djaman, O.; Storz, G. A suf operon requirement for Fe-S cluster assembly during iron starvation in Escherichia coli (2004), Mol. Microbiol., 52, 861-872.
[Kim 2007] Kim, H.J.; Nam, H.S.; Anderson, A.J.; Yang, K.Y.; Cho, B.H.; Kim, Y.C. Mutation in the edd gene encoding the 6-phosphogluconate dehydratase of Pseudomonas chlororaphis O6 impairs root colonization and is correlated with reduced induction of systemic resistance (2007), Lett. Appl. Microbiol., 44, 56-61.
[Kim 2010] Kim, S.Y.; Lee, B.M.; Cho, J.Y. Relationship between glucose catabolism and xanthan production in Xanthomonas oryzae pv. oryzae (2010), Biotechnol. Lett., 32, 527-531.
[Harada 2010] Harada, E.; Iida, K.I.; Shiota, S.; Nakayama, H.; Yoshida, S.I. Glucose metabolism in Legionella pneumophila: dependence on the Entner-Doudoroff pathway and connection with intracellular bacterial growth (2010), J. Bacteriol., 192, 2892-2899.
[Sawada 2009] Sawada, K.; Taki, A.; Yamakawa, T.; Seki, M. Key role for transketolase activity in erythritol production by Trichosporonoides megachiliensis SN-G42 (2009), J. Biosci. Bioeng., 108, 385-390.
[Patra 2012] Patra, T.; Koley, H.; Ramamurthy, T.; Ghose, A.C.; Nandy, R.K. The Entner-Doudoroff pathway is obligatory for gluconate utilization and contributes to the pathogenicity of Vibrio cholerae (2012), J. Bacteriol., 194, 3377-3385.
[Benisch 2014] Benisch, F.; Boles, E. The bacterial Entner-Doudoroff pathway does not replace glycolysis in Saccharomyces cerevisiae due to the lack of activity of iron-sulfur cluster enzyme 6-phosphogluconate dehydratase (2014), J. Biotechnol., 171, 45-55.
[Roy 2016] Roy, S.; Patra, T.; Golder, T.; Chatterjee, S.; Koley, H.; Nandy, R. Characterization of the gluconate utilization system of Vibrio cholerae with special reference to virulence modulation (2016), Pathog. Dis., 74, ftw085 .